MNXR164032: reaction in the MetaNetX namespace

Reaction: an [E1 SAMP-activating enzyme]-L-cysteine + an N6-SAMP-[protein]-L-lysine + H(+) = a [protein]-L-lysine + an S-[SAMP]-[E1 SAMP-activating enzyme]-L-cysteine
Mass and charge balanced.
EC numbers: 2.3.2

The same reaction in each source database:
- MetaCyc RXN-18692: an S-[SAMP]-[E1 SAMP-activating enzyme]-L-cysteine + a [protein]-L-lysine => an N6-SAMP-[protein]-L-lysine + an [E1 SAMP-activating enzyme]-L-cysteine + H+
